Rienksma2014 - Genome-scale constraint-based metabolic model of M.tuberculosis (BioModels MODEL1411110000): Purine metabolism
Organism: Mycobacterium tuberculosis
47 reactions and 41 genes.

1. R02019 (NRDE1), EC 1.17.4.1
   Thioredoxin + GDP → H2O + Thioredoxin disulfide + dGDP  (cytoplasm)
   Genes: Rv3051c and Rv3048c

2. R01857 (NDK4), EC 2.7.4.6
   ATP + dGDP ⇌ ADP + dGTP  (cytoplasm)
   Genes: Rv2445c

3. R01855 (DGMP), EC 3.6.1.19
   H2O + dGTP → Diphosphate + dGMP  (cytoplasm)

4. R02090 (GMK3), EC 2.7.4.8
   ATP + dGMP ⇌ ADP + dGDP  (cytoplasm)
   Genes: Rv1389

5. R01856 (DGT), EC 3.1.5.1
   H2O + dGTP ⇌ Deoxyguanosine + Triphosphate  (cytoplasm)
   Genes: Rv2344c

6. R01969 (DR1P), EC 2.4.2.1
   Orthophosphate + Deoxyguanosine ⇌ Guanine + 2-Deoxy-D-ribose 1-phosphate  (cytoplasm)

7. R02557 (DEOD7), EC 2.4.2.1
   Orthophosphate + Deoxyadenosine ⇌ Adenine + 2-Deoxy-D-ribose 1-phosphate  (cytoplasm)
   Genes: Rv3307

8. R00190 (APT), EC 2.4.2.7
   Adenine + 5-Phospho-alpha-D-ribose 1-diphosphate → Diphosphate + AMP  (cytoplasm)
   Genes: Rv2584c

9. R01561 (DEOD3), EC 2.4.2.1
   Adenine + alpha-D-Ribose 1-phosphate ⇌ Orthophosphate + Adenosine  (cytoplasm)
   Genes: Rv3307

10. R00185 (CBHK), EC 2.7.1.-
   ATP + Adenosine ⇌ ADP + AMP  (cytoplasm)
   Genes: Rv2202c

11. R01560 (ADD1), EC 3.5.4.4
   H2O + Adenosine → NH3 + Inosine  (cytoplasm)
   Genes: Rv3313c

12. R01863 (DEOD4), EC 2.4.2.1
   Hypoxanthine + alpha-D-Ribose 1-phosphate ⇌ Orthophosphate + Inosine  (cytoplasm)
   Genes: Rv3307

13. R02748 (DEOD8), EC 2.4.2.1
   Orthophosphate + Deoxyinosine ⇌ Hypoxanthine + 2-Deoxy-D-ribose 1-phosphate  (cytoplasm)
   Genes: Rv3307

14. R01132 (HPT1), EC 2.4.2.8
   Hypoxanthine + 5-Phospho-alpha-D-ribose 1-diphosphate → Diphosphate + IMP  (cytoplasm)
   Genes: Rv3624c

15. R01130 (GUAB2), EC 1.1.1.205
   H2O + NAD+ + IMP → H+ + NADH + Xanthosine 5-phosphate  (cytoplasm)
   Genes: Rv3411c and Rv3410c and Rv1843c

16. R01231 (GUAA), EC 6.3.5.2
   ATP + H2O + L-Glutamine + Xanthosine 5-phosphate → L-Glutamate + Diphosphate + AMP + GMP  (cytoplasm)
   Genes: Rv3396c

17. GMK1, EC 2.7.4.8
   GMP + dATP ⇌ GDP + dADP  (cytoplasm)
   Genes: Rv1389

18. R01137 (NDK2), EC 2.7.4.6
   ATP + dADP ⇌ ADP + dATP  (cytoplasm)
   Genes: Rv2445c

19. R00332 (GMK2), EC 2.7.4.8
   ATP + GMP ⇌ ADP + GDP  (cytoplasm)
   Genes: Rv1389

20. R01127 (PURH1), EC 3.5.4.10
   1-(5-Phosphoribosyl)-5-formamido-4-imidazolecarboxamide ⇌ H2O + IMP  (cytoplasm)
   Genes: Rv0957

21. R01229 (HPT2), EC 2.4.2.8
   Guanine + 5-Phospho-alpha-D-ribose 1-diphosphate → Diphosphate + GMP  (cytoplasm)
   Genes: Rv3624c

22. R02147 (DEOD5), EC 2.4.2.1
   Guanine + alpha-D-Ribose 1-phosphate ⇌ Orthophosphate + Guanosine  (cytoplasm)
   Genes: Rv3307

23. R02556 (ADD2), EC 3.5.4.4
   H2O + Deoxyadenosine → NH3 + Deoxyinosine  (cytoplasm)
   Genes: Rv3313c

24. R00089 (CYA), EC 4.6.1.1
   ATP → Diphosphate + 3,5-Cyclic AMP  (cytoplasm)
   Genes: Rv1625c or Rv2435c or Rv1264 or (Rv1318c and Rv1319c or Rv1320c)

25. R00191 (CAMP), EC 3.1.4.17
   H2O + 3,5-Cyclic AMP → AMP  (cytoplasm)

26. R00330 (NDK1), EC 2.7.4.6
   ATP + GDP ⇌ ADP + GTP  (cytoplasm)
   Genes: Rv2445c

27. R01083 (PURB1), EC 4.3.2.2
   N6-(1,2-Dicarboxyethyl)-AMP ⇌ Fumarate + AMP  (cytoplasm)
   Genes: Rv0777

28. R04559 (PURB2), EC 4.3.2.2
   1-(5-Phosphoribosyl)-5-amino-4-(N-succinocarboxamide)-imidazole ⇌ Fumarate + 1-(5-Phosphoribosyl)-5-amino-4-imidazolecarboxamide  (cytoplasm)
   Genes: Rv0777

29. R04560 (PURH2), EC 2.1.2.3
   1-(5-Phosphoribosyl)-5-amino-4-imidazolecarboxamide + 10-Formyltetrahydrofolate ⇌ Tetrahydrofolate + 1-(5-Phosphoribosyl)-5-formamido-4-imidazolecarboxamide  (cytoplasm)
   Genes: Rv0957

30. R02017 (NRDZ1), EC 1.17.4.1
   ADP + Thioredoxin → H2O + Thioredoxin disulfide + dADP  (cytoplasm)
   Genes: (Rv3051c and Rv3048c) or (Rv0570 and Rv1981c)

31. R01072 (PURF), EC 2.4.2.14
   H2O + L-Glutamine + 5-Phospho-alpha-D-ribose 1-diphosphate → L-Glutamate + Diphosphate + 5-Phosphoribosylamine  (cytoplasm)
   Genes: Rv0808

32. R04144 (PURD), EC 6.3.4.13
   ATP + Glycine + 5-Phosphoribosylamine → ADP + Orthophosphate + 5-Phosphoribosylglycinamide  (cytoplasm)
   Genes: Rv0772

33. R04325 (PURN), EC 2.1.2.2
   5-Phosphoribosylglycinamide + 10-Formyltetrahydrofolate → Tetrahydrofolate + 5-Phosphoribosyl-N-formylglycinamide  (cytoplasm)
   Genes: Rv0956

34. R04463 (PURL), EC 6.3.5.3
   ATP + H2O + L-Glutamine + 5-Phosphoribosyl-N-formylglycinamide → ADP + Orthophosphate + L-Glutamate + 2-(Formamido)-N1-(5-phosphoribosyl)acetamidine  (cytoplasm)
   Genes: Rv0803 and Rv0788

35. R04208 (PURM), EC 6.3.3.1
   ATP + 2-(Formamido)-N1-(5-phosphoribosyl)acetamidine → ADP + Orthophosphate + Aminoimidazole ribotide  (cytoplasm)
   Genes: Rv0809

36. R04209 (PURK), EC 4.1.1.21
   CO2 + Aminoimidazole ribotide → 1-(5-Phospho-D-ribosyl)-5-amino-4-imidazolecarboxylate  (cytoplasm)
   Genes: Rv3275c and Rv3276c

37. R04591 (HEMH2), EC 6.3.2.6
   ATP + L-Aspartate + 1-(5-Phospho-D-ribosyl)-5-amino-4-imidazolecarboxylate → ADP + Orthophosphate + 1-(5-Phosphoribosyl)-5-amino-4-(N-succinocarboxamide)-imidazole  (cytoplasm)
   Genes: Rv0780

38. R00434 (CGMP1), EC 4.6.1.1
   GTP → Diphosphate + 3,5-Cyclic GMP  (cytoplasm)
   Genes: Rv2435c

39. R01234 (CGMP2), EC 3.1.4.17
   H2O + 3,5-Cyclic GMP → GMP  (cytoplasm)

40. R00131 (UREC), EC 3.5.1.5
   H2O + Urea → CO2 + 2 NH3  (cytoplasm)
   Genes: Rv1850 and Rv1849 and Rv1848 and Rv1853 and Rv1851 and Rv1852

41. R00429 (RELA), EC 2.7.6.5
   ATP + GTP → AMP + Guanosine 3-diphosphate 5-triphosphate  (cytoplasm)
   Genes: Rv2583c

42. R03409 (PPGPPP), EC 3.6.1.11, 3.6.1.40
   H2O + Guanosine 3-diphosphate 5-triphosphate ⇌ Orthophosphate + Guanosine 3,5-bis(diphosphate)  (cytoplasm)

43. R00336 (PPGPP), EC 3.1.7.2
   H2O + Guanosine 3,5-bis(diphosphate) → Diphosphate + GDP  (cytoplasm)

44. R00127 (ADK), EC 2.7.4.3
   ATP + AMP ⇌ 2 ADP  (cytoplasm)
   Genes: Rv0733

45. R02142 (HPT3), EC 2.4.2.8
   Xanthine + 5-Phospho-alpha-D-ribose 1-diphosphate → Diphosphate + Xanthosine 5-phosphate  (cytoplasm)
   Genes: Rv3624c

46. R02297 (DEOD6), EC 2.4.2.1
   Xanthine + alpha-D-Ribose 1-phosphate ⇌ Orthophosphate + Xanthosine  (cytoplasm)
   Genes: Rv3307

47. R02143 (XAN), EC 3.2.2.1
   H2O + Xanthosine → Xanthine + Ribose  (cytoplasm)